Pathway figure: Feedback, Crosstalk and Competition: Ingredients for Emergent Non-Linear Behaviour in the PI3K/mTOR Signalling Network
Paper: Feedback, Crosstalk and Competition: Ingredients for Emergent Non-Linear Behaviour in the PI3K/mTOR Signalling Network. Milad Ghomlaghi, et al. Int J Mol Sci. 2021 Jul;22(13):6944. PMC8267830, F2
Text mining of the figure suggests these Homo sapiens genes: RICTOR, DEPTOR, GSK3B, PTEN, GRB10
Text mining of the figure suggests these Mus musculus genes: Rictor, Deptor, Gsk3b, Pten, Grb10

Caption: A schematic diagram in the form of flowchart that depicts explicitly multiple feedback and feed-forward loop mechanisms emerging from within the PI3K/mTOR pathway and its crosstalk with other pathways. For each mechanism, the underlying biological details are highlighted. mTORC2 phosphorylates IR and IGF-IR on tyrosine residues 1131/1136 and 1146/1151. mTORC2 stabilises Fbw8 to translocate into the cytosol and ubiquitinate IRS1. Akt enhances glucose uptake, which activates mTORC2 through acetyl-CoA-mediated acetylation of RICTOR. IKKα is phosphorylated at Thr-23 and activated by Akt, which leads to activation of mTORC1 through the phosphorylation at Ser-1415 residue and mTORC2 via an unknown mechanism. mTORC2 phosphorylates Akt at Ser-473 and activated Akt phosphorylates Sin1 at Thr-86 and consequently activates mTORC2. Akt promotes Rb hyper-phosphorylation through inhibition of GSK3β and cyclin D1. Hyper-phosphorylated Rb binds to and inhibits Sin1, leading to inhibition of mTORC2. mTORC1 phosphorylates (at Thr-389) and activates S6K1, which in turn phosphorylates RICTOR at Tyr-1135, inhibiting the mTORC2 activity. S6K also phosphorylates IRS1 at Ser-636/639/1011, causing IRS1 inhibition. DEPTOR blocks mTORC1/2 activation and mTORC1/2 downregulate DEPTOR. mTORC1 phosphorylates and stabilizes Grb10, which is linked to inhibition of IR/IGFR. PTEN dephosphorylates TSC1/2, which blocks mTORC1 activation. mTORC1 increases eIF4E activity, resulting in upregulation of PTEN translation and expression. Akt phosphorylates and inhibits FOXO. Unphosphorylated FOXO inhibits PP2A, which dephosphorylates Akt and blocks its activity. Akt enhances cyclin A expression. The cyclin A2-CDK2 complex phosphorylates Akt at Ser-477 and Thr-479, which stabilises Akt Ser-473 phosphorylation and promotes Akt activity. Glucose uptake is enhanced by Akt, leading to activation of mTORC2 through acetyl-CoA-mediated RICTOR acetylation.
